MNXR114034: S-adenosyl-L-methionine:rRNA (adenine-N6-)-dimethyltransferase

Reaction: 2 S-adenosyl-L-homocysteine (MNXM1102167) + N6-Dimethyladenine in rRNA (MNXM149130) + 2 H(+) (MNXM1) = 2 S-adenosyl-L-methionine (MNXM1363767) + Adenine in rRNA (MNXM147426)
Mass and charge balanced.
Compounds:
- S-adenosyl-L-homocysteine (MNXM1102167; chebi:57856), C14H20N6O5S, charge 0, SMILES NC1=NC=NC2=C1N=CN2[C@@H]1O[C@H](CSCC[C@H]([NH3+])C(=O)[O-])[C@@H](O)[C@H]1O
- N6-Dimethyladenine in rRNA (MNXM149130; keggC:C20796), C22H34N5O19P3*2, charge 0, SMILES [*][C@@H]1O[C@H](COP(=O)(O)O[C@H]2[C@@H](O)[C@H](N3C=NC4=C(N(C)C)N=CN=C43)O[C@@H]2COP(=O)(O)O[C@H]2[C@@H](O)[C@H]([*])O[C@@H]2COP(=O)(O)O)[C@@H](O)[C@H]1O
- H(+) (MNXM1; mnx:PROTON), H, charge 1, SMILES [H+]
- S-adenosyl-L-methionine (MNXM1363767; chebi:59789), C15H23N6O5S, charge 1, SMILES C[S+](CC[C@H]([NH3+])C(=O)[O-])C[C@H]1O[C@@H](N2C=NC3=C2N=CN=C3N)[C@H](O)[C@@H]1O
- Adenine in rRNA (MNXM147426; keggC:C20648), C20H30N5O19P3*2, charge 0, SMILES [*][C@@H]1O[C@H](COP(=O)(O)O[C@H]2[C@@H](O)[C@H](N3C=NC4=C(N)N=CN=C43)O[C@@H]2COP(=O)(O)O[C@H]2[C@@H](O)[C@H]([*])O[C@@H]2COP(=O)(O)O)[C@@H](O)[C@H]1O
EC numbers: 2.1.1.182 (16S rRNA (adenine(1518)-N(6)/adenine(1519)-N(6))-dimethyltransferase); 2.1.1.183 (18S rRNA (adenine(1779)-N(6)/adenine(1780)-N(6))-dimethyltransferase); 2.1.1.184 (23S rRNA (adenine(2085)-N(6))-dimethyltransferase)

The same reaction in each source database:
- KEGG R10716 (S-adenosyl-L-methionine:rRNA (adenine-N6-)-dimethyltransferase): 2 S-Adenosyl-L-methionine + Adenine in rRNA <=> 2 S-Adenosyl-L-homocysteine + N6-Dimethyladenine in rRNA
